Reaction: 1,4-Dichlorobenzene <-> Chlorobenzene (SABIO-RK)
Pathways: Aminobenzoate degradation; Chlorocyclohexane and chlorobenzene degradation; Microbial metabolism in diverse environments
KEGG Reaction: R06850